MNXR169519: N-terminal amino-acid N(alpha)-acetyltransferase NatA

Reaction: N-terminal L-valyl-[protein] + acetyl-CoA = N-terminal N(alpha)-acetyl-L-valyl-[protein] + CoA
Not balanced or not checked.
Compounds:
- N-terminal L-valyl-[protein] (MNXM1090523; rheaG:12705)
- acetyl-CoA (MNXM1104266; chebi:57288), C23H34N7O17P3S, charge -4, SMILES CC(=O)SCCNC(=O)CCNC(=O)[C@H](O)C(C)(C)COP(=O)([O-])OP(=O)([O-])OC[C@H]1O[C@@H](N2C=NC3=C2N=CN=C3N)[C@H](O)[C@@H]1OP(=O)([O-])[O-]
- N-terminal N(alpha)-acetyl-L-valyl-[protein] (MNXM1090524; rheaG:12706)
- CoA (MNXM727276; chebi:57287), C21H32N7O16P3S, charge -4, SMILES CC(C)(COP(=O)([O-])OP(=O)([O-])OC[C@H]1O[C@@H](N2C=NC3=C2N=CN=C3N)[C@H](O)[C@@H]1OP(=O)([O-])[O-])[C@@H](O)C(=O)NCCC(=O)NCCS
EC numbers: 2.3.1.255 (N-terminal amino-acid N(alpha)-acetyltransferase NatA)

The same reaction in each source database:
- Rhea 50508: N-terminal L-valyl-[protein] + acetyl-CoA = N-terminal N(alpha)-acetyl-L-valyl-[protein] + CoA + H(+)
